A human gene variant entry

Variations
  mutations; OmimVar: 603381

Networks
  Integrin signaling (nt06548)

Diseases
  Larsen syndrome (H02048)
  Atelosteogenesis type I and III (H02064)
  Boomerang dysplasia (H02067)

Name of this variant: FLNB gain-of-function mutation
KEGG variant 2317v2, Homo sapiens
Type: Gain of function
Gene: FLNB  filamin B

References
  Krakow D et al. Mutations in the gene encoding filamin B disrupt vertebral segmentation, joint formation and skeletogenesis. Nat Genet 36:405-10 (2004) doi:10.1038/ng1319
  Girisha KM et al. Phenotype and genotype in patients with Larsen syndrome: clinical homogeneity and allelic heterogeneity in seven patients. BMC Med Genet 17:27 (2016) doi:10.1186/s12881-016-0290-6
  Zhao Y et al. F-actin clustering and cell dysmotility induced by the pathological W148R missense mutation of filamin B at the actin-binding domain. Am J Physiol Cell Physiol 310:C89-98 (2016) doi:10.1152/ajpcell.00274.2015
